PINX1 (Homo sapiens): relations recorded in PhosphoSitePlus

PINX1 has its phosphorylation controlled by PLK1 [PMID 20573420, 23749302, 27251275].